Relations of Homo sapiens REEP1 in Comparative Toxicogenomics Database, through Pathway Commons
This database curates links between chemicals and genes. Its gene-to-gene pairs are inferred by rule, often only because both genes are linked to the same chemical, so the cited papers may not show a direct effect.

REEP1 has its expression controlled by EGF [PMID 24758408]; NOG [PMID 27188386].
REEP1 is affected by 17beta-estradiol [PMID 19619570, 24758408]; 2,3,7,8-tetrachlorodibenzodioxine [PMID 19619570, 34747641]; BKM120 [PMID 36139627]; N(alpha)-methyl-L-tryptophan [PMID 31054353]; N-Nitrosopyrrolidine [PMID 32234424]; O-methyleugenol [PMID 32234424]; Vitamin E [PMID 19244175]; aflatoxin B1 [PMID 20106945, 27153756, 30157460]; all-trans-retinoic acid [PMID 23830798]; benzo[a]pyrene [PMID 27901495, 30157460]; benzo[a]pyrene diol epoxide I [PMID 19150397, 20018196]; benzo[e]pyrene [PMID 30157460]; bisphenol A [PMID 31601247]; butanal [PMID 26079696]; cadmium atom [PMID 24376830, 35301059]; cyclosporin A [PMID 20106945, 27989131]; dinophysistoxin 1 [PMID 28939011]; dorsomorphin [PMID 27188386]; doxorubicin [PMID 29803840]; menadione [PMID 20044591]; methapyrilene [PMID 30157460]; nickel atom [PMID 24768652, 25583101]; paracetamol [PMID 25704631, 33387578]; pentanal [PMID 26079696]; potassium chromate [PMID 22714537].
REEP1 is affected by sodium arsenite [PMID 29301061]; sotorasib [PMID 36139627]; sunitinib [PMID 31533062]; trametinib [PMID 36139627]; trichostatin A [PMID 24935251]; triclosan [PMID 30510588]; uranium atom [PMID 15672453]; valproic acid [PMID 23179753, 24383497, 24935251, 25192806, 25979313, 26272509 and 3 more].